Pathway: Aromatic compound metabolism
Organism: Pseudomonas sp

Class: Aromatic compound metabolism

Member: Styrene monooxygenase StyA, gene styA, UniProt O50214, EC 1.14.14.11
  styrene + FADH2 + O2 = (S)-styrene oxide + FAD + H2O + H(+) [RHEA:31727] PMID:15292130
  Function: Styrene monooxygenase which catalyzes the first step in the aerobic styrene degradation pathway by enantioselective epoxidation of the vinyl side chain. In a two-component system, a reductase utilizes NADH to reduce FAD, which is then transferred to the oxygenase; the electron transfer is proposed to occur via a diffusing flavin.
